ecoli (BOUNDS) (SBML model, repository matthiaskoenig/sbmlutils)

E.coli core DFBA model
Model version: 3
BOUNDS submodel
Submodel for dynamically calculating the flux bounds. The dynamically changing flux bounds are the input to the FBA model.
Description
This is a metabolism model of Escherichia coli str. K-12 substr. MG1655 in SBML format.
The content of this model has been carefully created in a manual research effort. This file has been exported from the software COBRApy and further processed with the JSBML-based ModelPolisher application.
Copyright © 2016 The Regents of the University of California.
Redistribution and use of any part of this model from BiGG Models knowledge-base, with or without modification, are permitted provided that the following conditions are met:
Redistributions of this SBML file must retain the above copyright notice, this list of conditions and the following disclaimer.
Redistributions in a different form must reproduce the above copyright notice, this list of conditions and the following disclaimer in the documentation and/or other materials provided with the distribution.
For specific licensing terms about this particular model and regulations of commercial use, see this model in BiGG Models knowledge-base.
References When using content from BiGG Models knowledge-base in your research works, please cite
King ZA, Lu JS, Dräger A, Miller PC, Federowicz S, Lerman JA, Ebrahim A, Palsson BO, and Lewis NE. (2015). BiGG Models: A platform for integrating, standardizing, and sharing genome-scale models. Nucl Acids Res. doi:10.1093/nar/gkv1049

Compartments: bioreactor (size 1)

Species
- Phosphate: symbol pi_e; initial 1
- Formate: symbol for_e; initial 1
- H+: symbol h_e; initial 1
- O2: symbol o2_e; initial 1
- D-Lactate: symbol lac__D_e; initial 1
- Pyruvate: symbol pyr_e; initial 1
- Ethanol: symbol etoh_e; initial 1
- L-Glutamine: symbol gln__L_e; initial 1
- 2-Oxoglutarate: symbol akg_e; initial 1
- CO2: symbol co2_e; initial 1
- Acetaldehyde: symbol acald_e; initial 1
- L-Glutamate: symbol glu__L_e; initial 1
- L-Malate: symbol mal__L_e; initial 1
- Fumarate: symbol fum_e; initial 1
- D-Fructose: symbol fru_e; initial 1
- Succinate: symbol succ_e; initial 1
- H2O: symbol h2o_e; initial 1
- Ammonium: symbol nh4_e; initial 1
- Acetate: symbol ac_e; initial 1
- D-Glucose: symbol glc__D_e; initial 1

Rules and equations
- lb_EX_pi_e = max(fbalb_EX_pi_e, (-pi_e) * bioreactor / dt)
- ub_EX_pi_e = fbaub_EX_pi_e
- lb_EX_for_e = max(fbalb_EX_for_e, (-for_e) * bioreactor / dt)
- ub_EX_for_e = fbaub_EX_for_e
- lb_EX_h_e = max(fbalb_EX_h_e, (-h_e) * bioreactor / dt)
- ub_EX_h_e = fbaub_EX_h_e
- lb_EX_o2_e = max(fbalb_EX_o2_e, (-o2_e) * bioreactor / dt)
- ub_EX_o2_e = fbaub_EX_o2_e
- lb_EX_lac__D_e = max(fbalb_EX_lac__D_e, (-lac__D_e) * bioreactor / dt)
- ub_EX_lac__D_e = fbaub_EX_lac__D_e
- lb_EX_pyr_e = max(fbalb_EX_pyr_e, (-pyr_e) * bioreactor / dt)
- ub_EX_pyr_e = fbaub_EX_pyr_e
- lb_EX_etoh_e = max(fbalb_EX_etoh_e, (-etoh_e) * bioreactor / dt)
- ub_EX_etoh_e = fbaub_EX_etoh_e
- lb_EX_gln__L_e = max(fbalb_EX_gln__L_e, (-gln__L_e) * bioreactor / dt)
- ub_EX_gln__L_e = fbaub_EX_gln__L_e
- lb_EX_akg_e = max(fbalb_EX_akg_e, (-akg_e) * bioreactor / dt)
- ub_EX_akg_e = fbaub_EX_akg_e
- lb_EX_co2_e = max(fbalb_EX_co2_e, (-co2_e) * bioreactor / dt)
- ub_EX_co2_e = fbaub_EX_co2_e
- lb_EX_acald_e = max(fbalb_EX_acald_e, (-acald_e) * bioreactor / dt)
- ub_EX_acald_e = fbaub_EX_acald_e
- lb_EX_glu__L_e = max(fbalb_EX_glu__L_e, (-glu__L_e) * bioreactor / dt)
- ub_EX_glu__L_e = fbaub_EX_glu__L_e
- lb_EX_mal__L_e = max(fbalb_EX_mal__L_e, (-mal__L_e) * bioreactor / dt)
- ub_EX_mal__L_e = fbaub_EX_mal__L_e
- lb_EX_fum_e = max(fbalb_EX_fum_e, (-fum_e) * bioreactor / dt)
- ub_EX_fum_e = fbaub_EX_fum_e
- lb_EX_fru_e = max(fbalb_EX_fru_e, (-fru_e) * bioreactor / dt)
- ub_EX_fru_e = fbaub_EX_fru_e
- lb_EX_succ_e = max(fbalb_EX_succ_e, (-succ_e) * bioreactor / dt)
- ub_EX_succ_e = fbaub_EX_succ_e
- lb_EX_h2o_e = max(fbalb_EX_h2o_e, (-h2o_e) * bioreactor / dt)
- ub_EX_h2o_e = fbaub_EX_h2o_e
- lb_EX_nh4_e = max(fbalb_EX_nh4_e, (-nh4_e) * bioreactor / dt)
- ub_EX_nh4_e = fbaub_EX_nh4_e
- lb_EX_ac_e = max(fbalb_EX_ac_e, (-ac_e) * bioreactor / dt)
- ub_EX_ac_e = fbaub_EX_ac_e
- lb_EX_glc__D_e = max(fbalb_EX_glc__D_e, (-glc__D_e) * bioreactor / dt)
- ub_EX_glc__D_e = fbaub_EX_glc__D_e

Functions
- max(x, y) = {x if x > y; otherwise y}
- min(x, y) = {x if x < y; otherwise y}

Parameters
dt = 0.1 3600*second; fbalb_EX_pi_e = -1000 10^-3 mole 3600*second^-1; fbaub_EX_pi_e = 1000 10^-3 mole 3600*second^-1; fbalb_EX_for_e = 0 10^-3 mole 3600*second^-1; fbaub_EX_for_e = 1000 10^-3 mole 3600*second^-1; fbalb_EX_h_e = -1000 10^-3 mole 3600*second^-1; fbaub_EX_h_e = 1000 10^-3 mole 3600*second^-1; fbalb_EX_o2_e = -1000 10^-3 mole 3600*second^-1; fbaub_EX_o2_e = 1000 10^-3 mole 3600*second^-1; fbalb_EX_lac__D_e = 0 10^-3 mole 3600*second^-1; fbaub_EX_lac__D_e = 1000 10^-3 mole 3600*second^-1; fbalb_EX_pyr_e = 0 10^-3 mole 3600*second^-1
fbaub_EX_pyr_e = 1000 10^-3 mole 3600*second^-1; fbalb_EX_etoh_e = 0 10^-3 mole 3600*second^-1; fbaub_EX_etoh_e = 1000 10^-3 mole 3600*second^-1; fbalb_EX_gln__L_e = 0 10^-3 mole 3600*second^-1; fbaub_EX_gln__L_e = 1000 10^-3 mole 3600*second^-1; fbalb_EX_akg_e = 0 10^-3 mole 3600*second^-1; fbaub_EX_akg_e = 1000 10^-3 mole 3600*second^-1; fbalb_EX_co2_e = -1000 10^-3 mole 3600*second^-1; fbaub_EX_co2_e = 1000 10^-3 mole 3600*second^-1; fbalb_EX_acald_e = 0 10^-3 mole 3600*second^-1; fbaub_EX_acald_e = 1000 10^-3 mole 3600*second^-1; fbalb_EX_glu__L_e = 0 10^-3 mole 3600*second^-1
fbaub_EX_glu__L_e = 1000 10^-3 mole 3600*second^-1; fbalb_EX_mal__L_e = 0 10^-3 mole 3600*second^-1; fbaub_EX_mal__L_e = 1000 10^-3 mole 3600*second^-1; fbalb_EX_fum_e = 0 10^-3 mole 3600*second^-1; fbaub_EX_fum_e = 1000 10^-3 mole 3600*second^-1; fbalb_EX_fru_e = 0 10^-3 mole 3600*second^-1; fbaub_EX_fru_e = 1000 10^-3 mole 3600*second^-1; fbalb_EX_succ_e = 0 10^-3 mole 3600*second^-1; fbaub_EX_succ_e = 1000 10^-3 mole 3600*second^-1; fbalb_EX_h2o_e = -1000 10^-3 mole 3600*second^-1; fbaub_EX_h2o_e = 1000 10^-3 mole 3600*second^-1; fbalb_EX_nh4_e = -1000 10^-3 mole 3600*second^-1
fbaub_EX_nh4_e = 1000 10^-3 mole 3600*second^-1; fbalb_EX_ac_e = 0 10^-3 mole 3600*second^-1; fbaub_EX_ac_e = 1000 10^-3 mole 3600*second^-1; fbalb_EX_glc__D_e = -10 10^-3 mole 3600*second^-1; fbaub_EX_glc__D_e = 1000 10^-3 mole 3600*second^-1